Organism: Homo sapiens

Components:
FOXO3 (Forkhead box protein O3, UniProt O43524)
MYC (Myc proto-oncogene protein, UniProt P01106)

Evidence: physical interaction evidence used in manual assertion (ECO:0000353); intact:EBI-14061210
References: PMID 21915097, PMID 18393360

Complex: FOXO3-MYC complex
Complex Portal accession: CPX-1123

A transcription factor repressor complex involved in regulating cell proliferation by repressing transcription of genes involved in negative regulation of mitotic cell cycle. The interaction of MYC with FOXO3 is likely to occur at the target gene promoter and inhibits FOXO3s activating effect on target gene transcription. The half life of the FOXO3-MYC complex is not known, but most likely to be of limited time span, in line with rapid dynamics of changes in transcription regulation in response to internal and external cues. Another variant of FOXO3-MYC interaction has been observed where FOXO3 seems to facilitate displacement of MYC from its promoters, thereby antagonizing MYC function in metabolic adaption to hypoxia.

Properties: Interaction with DNA is specifically via FOXO3 subunit.

Gene Ontology: negative regulation of transcription from RNA polymerase II promoter (GO:0000122); nucleus (GO:0005634); RNA polymerase II core promoter proximal region sequence-specific DNA binding (GO:0000978); RNA polymerase II transcription repressor complex (GO:0090571)